# The Steroidal Cholapod/Cholaphane Receptor/Carrier (SCRC) Family (TC 2.B.33)

Transporter Classification Database family. Class 2: Electrochemical Potential-driven Transporters; subclass 2.B: Nonribosomally synthesized porters.

Chloride transport by a series of steroid-based 'cholapod' receptors/carriers has been studied in vesicles. The principal method involved preincorporation of the cholapods in the vesicle membranes, and the use of lucigenin fluorescence quenching to detect inward-transported Cl-. A correlation between anion affinity and transport activity was observed; changes at the steroidal 7 and 12 positions affected both properties in concert although changes at the steroidal 3-position did not. Among the steroids investigated, the bis-p-nitrophenylthiourea 3 gave measurable transport through membranes with a transporter/lipid ratio of 1:250 000 (an average of <2 transporter molecules per vesicle) (McNally et al. 2008).

Structurally related to cholapod are the trans-decalins. Transdecalins appended with two urea groups (see Fig 26 in Gale et al. 2017) were prepared, and their anion (chloride) transport activities in vesicles containing NaNO3- were studied. This derivative was the most active one, correlating with its greater lipphilicity, and it seemed to function as an anion carrier.

Families of anion carriers were developed by Cooper et al. 2014, based on a cyclohexane scaffold with three urea or thiourea groups in axial positions, linked by a methylene spacer. For the most active of these compounds, Cl-/NO3- exchange was 3-times more active than for cholapod. Increased flexibility appeared to be responsible for the lower anion affinity and accelerated binding kinetics (Gale et al. 2017). 1,2 bis-Urea compounds are also effective anion transporters (Gale et al. 2017).